Reaction: Stearoyl-CoA + D-Sphinganine <-> Coenzyme A + N-Stearoyl-D-sphinganine (SABIO-RK)
MetaNetX Reaction: MNXR129993

Bos taurus: sphingosine N-acyltransferase (EC 2.3.1.24). Source: Partial purification and characterization of sphingosine N-acyltransferase (ceramide synthase) from bovine liver mitochondrion-rich fraction (PMID 9655376).
  - D-Sphinganine + Stearoyl-CoA => N-Stearoyl-D-sphinganine + Coenzyme A; tissue liver; rate law Michaelis-Menten; pH 7.4, 37 °C; Km(D-Sphinganine) 0.000144 M, Vmax 1.423e-07 mol s^-1 g^-1, concentration(Stearoyl-CoA) 0.0005 M, concentration(D-Sphinganine) 1e-05 to 0.0008 M, Vmax/Km(D-Sphinganine) 0.0009883 l g^-1 s^-1